An enzyme class
Reactions measured:
- Phosphatidylglycerol + Membrane-derived-oligosaccharide D-glucose <-> 1,2-Diacyl-sn-glycerol + Membrane-derived-oligosaccharide 6-(glycerophospho)-D-glucose
- Phosphatidylglycerol + Diglucosyl-diacylglycerol <-> Diacylglycerol + Glycerophosphoglycoglycerolipid

EC 2.7.8.20, phosphatidylglycerol---membrane-oligosaccharide glycerophosphotransferase (SABIO-RK enzyme)
Other names: phosphatidylglycerol:membrane-derived-oligosaccharide-D-glucose glycerophosphotransferase; phosphoglycerol transferase; oligosaccharide glycerophosphotransferase; phosphoglycerol transferase I
Class: Transferases > Transferring phosphorous-containing groups > Transferases for other substituted phosphate groups